Curated chemical-gene interactions, Comparative Toxicogenomics Database
Organism: Rhipicephalus microplus

The compound results in decreased activity of protein:
- RDL (PMID 24365472)

Compound: Dieldrin (MeSH D004026)
